cellulose biosynthesis

Organism: Arabidopsis thaliana
Source: AraCyc 15.0

Identifier: PWY-1001
Pathway class: Primary Cell Wall; Secondary Cell Wall; Polysaccharide Biosynthesis
Evidence: experimental
References: PMID 12514238, 11778054, 11351091, 12068120

Summary:
Cellulose is present universally in the cell walls of plants. It accounts for about 20% (by weight) of the primary cell walls and about 50% of the secondary cell walls. The primary structure of cellulose is a linear array of D-glucose joined by beta (1,4) glycosyl linkage. The biosynthesis of cellulose is catalyzed by the cellulose synthase enzyme complex which is visualized as rosettes located in the plasma membrane. It is proposed that each rosette is composed of six subunits, and each rosette subunit in turn is composed of 6 cellulose synthases. Each individual cellulose synthase catalyzes the formation of one glucan chain which then associates with neighbor chains of the same rosette to form cellulose microfibrils [PMID 12514238]. In Arabidopsis, at least six cellulose synthase genes were shown to be required in cellulose synthesis. CesA1, CesA3, and CesA6 are involved in cellulose biosynthesis in the primary walls. CesA4, CesA7, and CesA8 are involved in cellulose synthesis in the secondary walls. Mutant and mutant complementation analysis indicate that these isoforms of cellulose synthase are not functionally redundant. UDP-glucose channeled from sucrose degradation is the substrate for cellulose synthesis.

It was hypothesized that cellulose synthesis needs a primer. Recent work in cotton has shown that sitosterol-beta-glucose can serve as a primer. UDP-glucose can be used to form sterol cellodextrins from sitosterol-beta-glucose, presumably catalyzed by a cellulose synthase [PMID 11778054]. 

In addition to cellulose synthase, endo-1,4-beta-glucanase is also required in cellulose biosynthesis. It is possibly involved in trimming off defective glucans from the growing microfibrils, or cleaving off the sitosterol-beta-glucose primer from the growing glucan chains [PMID 11351091].

Steps:
1. UDP-α-D-glucose + cellulose => cellulose + UDP (EC 2.4.1.12; CELLULOSE-SYNTHASE-UDP-FORMING-RXN)
   enzyme: cellulose synthase, encoded by AT4G15290.1, AT4G24010.1, AT5G44030.2, AT4G23990.1, AT5G09870.1, AT2G25540.1, AT4G15320.1, AT1G55850.1, AT2G32540.1, AT4G24000.1, AT2G32620.1, AT2G32530.1, AT2G32610.1, AT2G21770.1; evidence: computational
   enzyme: UDP-glucose:1,4-β-D-glucan 4-β-D-glucosyltransferase, encoded by CesA8 (AT4G18780.1); evidence: experimental, PMID 9165747
   enzyme: UDP-glucose:1,4-β-D-glucan 4-β-D-glucosyltransferase, encoded by CesA6 (AT5G64740.1); evidence: experimental, PMID 11148287
   enzyme: UDP-glucose:1,4-β-D-glucan 4-β-D-glucosyltransferase, encoded by CesA1 (AT4G32410.1), CesA3 (AT5G05170.1); evidence: experimental, PMID 12068120
   enzyme: cellulose synthase, encoded by AT4G39350.1; evidence: computational, experimental, PMID 9445479, 12068120
   enzyme: UDP-glucose:1,4-β-D-glucan 4-β-D-glucosyltransferase, encoded by CesA7 (AT5G17420.1); evidence: experimental, PMID 12165296
   enzyme: non-crystalline β-glucan synthase, encoded by AT1G02730.1; located in Golgi apparatus; evidence: author statement, computational, PMID 17892446. Note: Although this protein has similarity to cellulose synthase, its Golgi apparatus location argues against its participation in crystalline cellulose synthesis at the plasma membrane [PMID 17892446]. The protein may still function as a β-glucan synthase but the exact linkage produced and compound formed remain unknown [PMID 17892446]. This reaction is attached to this enzyme as an example of a β-glucan synthesis reaction that this enzyme could potentially perform.
   enzyme: UDP-glucose:1,4-β-D-glucan 4-β-D-glucosyltransferase, encoded by CesA4 (AT5G44030.1); evidence: experimental, PMID 12538856

Genes (26): ATCSLB05, CSLG1, CESA4, IRX1, CSLG3, CESA5, CESA10, CSLB06, CESA6, CSLE1, CESA1, CESA2, CSLB04, CSLG2, CSLB02, CSLB03, IRX3, CSLD5, CEV1, CSLB01, CESA9, CSLC5, CSLC12, CSLC6, ATCSLC08, CSLC04
